Type: protein
Organism: Homo sapiens

Targets:
- [this protein] down-regulates the activity of TBP by binding. PMID 15280358
- [this protein] increases the expression of TCP1 by transcriptional regulation. PMID 10893243

Regulator: ZNF76
Identifier: P36508
Protein name: Zinc finger protein 76